Relations of Homo sapiens OTOP3 in Comparative Toxicogenomics Database, through Pathway Commons

OTOP3 is affected by arsenite(3-) [PMID 23974009]; benzo[a]pyrene [PMID 27901495]; bis(2-ethylhexyl) phthalate [PMID 31163220]; folic acid [PMID 21867686]; rotenone [PMID 29955902]; silicon dioxide [PMID 25895662]; valproic acid [PMID 29154799].